ENV7 (SGD:S000006157)
Organism: Saccharomyces cerevisiae S288C
Type: Gene Ontology causal activity model

Annotated activities:
- ENV7 acts in vacuolar protein processing [PMID 21912603]
- ENV7 acts in regulation of vacuole fusion, non-autophagic [PMID 24610781]
- ENV7 has protein serine/threonine kinase activity [PMID 9817935]
Other statements:
- ENV7 (located in fungal-type vacuole membrane) [PMID 14562095]